Ligand: A0A0R4J001
Organism: Mus musculus

Receptors in cell-cell communication lists:
- Q8BQD1: listed by OmniPath ligrecextra; inhibition
- Wnt1 (Proto-oncogene Wnt-1): listed by OmniPath ligrecextra; inhibition
- Wnt10a (Protein Wnt-10a): listed by OmniPath ligrecextra; inhibition
- Wnt10b (Protein Wnt-10b): listed by OmniPath ligrecextra; inhibition
- Wnt16 (Protein Wnt-16): listed by OmniPath ligrecextra; inhibition
- Wnt2 (Protein Wnt-2): listed by OmniPath ligrecextra; inhibition
- Wnt2b (Protein Wnt-2b): listed by OmniPath ligrecextra; inhibition
- Wnt3 (Proto-oncogene Wnt-3): listed by OmniPath ligrecextra; inhibition
- Wnt3a (Protein Wnt-3a): listed by OmniPath ligrecextra; inhibition
- Wnt4 (Protein Wnt-4): listed by OmniPath ligrecextra; inhibition
- Wnt6 (Protein Wnt-6): listed by OmniPath ligrecextra; inhibition
- Wnt7a (Protein Wnt-7a): listed by OmniPath ligrecextra; inhibition
- Wnt7b (Protein Wnt-7b): listed by OmniPath ligrecextra; inhibition
- Wnt8a (Protein Wnt-8a): listed by OmniPath ligrecextra; inhibition
- Wnt9a (Protein Wnt-9a): listed by OmniPath ligrecextra; inhibition
- Wnt9b (Protein Wnt-9b): listed by OmniPath ligrecextra; inhibition